Ube2d3: innate immunity interactions
Curated in InnateDB. Organism: Mus musculus.

- Tnfaip3 interacts with Ube2d3 (physical association). anti tag coimmunoprecipitation, fibroblast, embryonic fibroblast cell line, PMID 20185725; affinity chromatography technology, PMID 20185725
- Ube2d3 interacts with Traf6 (physical association). coimmunoprecipitation, fibroblast, embryonic fibroblast cell line, PMID 20185725; affinity chromatography technology, PMID 20185725; affinity chromatography technology, PMID 21765415